GPKOW: innate immunity interactions
Curated in InnateDB. Organism: Homo sapiens.

APP physically associates with GPKOW (physical association). protein array, PMID 21832049